mannose isomerase
KEGG ortholog K29027
EC: 5.3.1.7

[Pathways]
- Fructose and mannose metabolism (map00051)
- Metabolic pathways (map01100)
